dim (ZFIN:ZDB-GENE-070117-2019)
Organism: Danio rerio
Type: Gene Ontology causal activity model

Annotated activities:
- ZDB-GENE-070117-2019 acts causally upstream of or within developmental pigmentation [mutant phenotype: PMID 9007256]